# Thymidylate synthase (thyA, b2827, UniProt P0A884); also called TS, TSase

Organism: Escherichia coli K-12 MG1655
EC: 2.1.1.45
Location: Cytoplasm
General function: Involved in thymidylate synthase activity
Specific function: Provides the sole de novo source of dTMP for DNA biosynthesis. This protein also binds to its mRNA thus repressing its own translation

## Reactions
Dihydrofolic acid + 5-Thymidylic acid => 5,10-Methylene-THF + dUMP
dUMP + 5,10-methenyltetrahydrofolate mono-L-glutamate => Dihydrofolic acid + 5-Thymidylic acid

## Metabolites
5,10-Methylene-THF; 5-Thymidylic acid; Dihydrofolic acid; dUMP

## Gene Ontology
Function: 5,10-methylenetetrahydrofolate-dependent methyltransferase activity; catalytic activity; methyltransferase activity; thymidylate synthase activity; transferase activity; transferase activity, transferring one-carbon groups
Process: cellular nitrogen compound metabolic process; dTMP biosynthetic process; metabolic process; nitrogen compound metabolic process; nucleobase, nucleoside and nucleotide metabolic process; nucleobase, nucleoside, nucleotide and nucleic acid metabolic process; nucleoside phosphate metabolic process; nucleotide metabolic process; pyrimidine deoxyribonucleoside monophosphate biosynthetic process; pyrimidine nucleoside monophosphate biosynthetic process; pyrimidine nucleotide biosynthetic process; pyrimidine nucleotide metabolic process

## References
PMID 6308660, PMID 9278503, PMID 10944209, PMID 8312270, PMID 3520484, PMID 16738553, PMID 1518803, PMID 2223754, PMID 2128651, PMID 9826509, PMID 8973201, PMID 9416600, PMID 7708505